Curated chemical-gene interactions, Comparative Toxicogenomics Database
Organism: Rattus norvegicus

The compound results in increased phosphorylation of protein:
- Akt1, Gsk3b, Mapk8 (PMID 15951400)

Interactions in context:
- the compound promotes the reaction [Isoproterenol results in increased phosphorylation of AKT1 protein] (PMID 15951400, 18806606)
- the compound inhibits the reaction [Isoproterenol results in decreased phosphorylation of GSK3B protein] (PMID 18806606)
- the compound inhibits the reaction [Isoproterenol results in increased phosphorylation of GSK3B protein] (PMID 16716347)
- the compound promotes the reaction [Isoproterenol results in increased phosphorylation of GSK3B protein] (PMID 15951400)
- the compound inhibits the reaction [Isoproterenol results in increased phosphorylation of MAPK8 protein] (PMID 15951400)
- the compound inhibits the reaction [Isoproterenol results in increased expression of NPPB protein] (PMID 18806606)
- the compound inhibits the reaction [Isoproterenol results in increased phosphorylation of PRKCD protein] (PMID 16716347)
- the compound inhibits the reaction [Isoproterenol results in increased phosphorylation of PRKCE protein] (PMID 16716347)

Compound: 2-((2-piperidin-1-ylethyl)thio)quinazolin-4(3H)-one (MeSH C505456)
